EC 4.2.1.20: tryptophan synthase (part 1 of 2)

Reaction catalysed:
- (1S,2R)-1-C-(indol-3-yl)glycerol 3-phosphate + L-serine = D-glyceraldehyde 3-phosphate + L-tryptophan + H2O
Other names: indoleglycerol phosphate aldolase; L-tryptophan synthetase; tryptophan desmolase; tryptophan synthetase
Comments:
- The alpha-subunit catalyzes the conversion of 1-C-(indol-3-yl)glycerol 3-phosphate to indole and D-glyceraldehyde 3-phosphate (this reaction was listed formerly as EC 4.1.2.8).
- The indole migrates to the beta-subunit where, in the presence of pyridoxal 5'-phosphate, it is combined with L-serine to form L-tryptophan.
- In some organisms this enzyme is part of a multifunctional protein that also includes one or more of the enzymes EC 2.4.2.18, EC 4.1.1.48, EC 4.1.3.27 and EC 5.3.1.24.
- In thermophilic organisms, where the high temperature enhances diffusion and causes the loss of indole, a protein similar to the beta subunit can be found (EC 4.2.1.122).
- That enzyme cannot combine with the alpha unit of EC 4.2.1.20 to form a complex.
Class: Lyases (EC 4.-.-.-) > Carbon-oxygen lyases (EC 4.2.-.-) > Hydro-lyases (EC 4.2.1.-)
Rhea reactions: (1S,2R)-1-C-(indol-3-yl)glycerol 3-phosphate + L-serine = D-glyceraldehyde 3-phosphate + L-tryptophan + H2O (RHEA:10532)
Cofactors recorded on its proteins: pyridoxal 5'-phosphate (456)
Pathways recorded on its proteins:
- Amino-acid biosynthesis; L-tryptophan biosynthesis; L-tryptophan from chorismate (1002)
- Secondary metabolite biosynthesis; 2,4-dihydroxy-1,4-benzoxazin-3-one biosynthesis; 2,4-dihydroxy-1,4-benzoxazin-3-one from indoleglycerol phosphate (1)

Swiss-Prot proteins (1002 in 631 organisms):
- Acaryochloris marina (strain MBIC 11017): trpA (B0C6F8)
- Acidiphilium cryptum (strain JF-5): trpA (A5FY58), trpB (A5FY57)
- Acidithiobacillus ferrooxidans (strain ATCC 23270 / DSM 14882 / CIP 104768 / NCIMB 8455) (Ferrobacillus ferrooxidans (strain ATCC 23270)): trpA (B7J4S8), trpB (B7J4S9)
- Acidithiobacillus ferrooxidans (strain ATCC 53993 / BNL-5-31) (Leptospirillum ferrooxidans (ATCC 53993)): trpA (B5EK17), trpB (B5EK18)
- Acidothermus cellulolyticus (strain ATCC 43068 / DSM 8971 / 11B): trpA (A0LTT7)
- Acidovorax ebreus (strain TPSY) (Diaphorobacter sp. (strain TPSY)): trpA (B9MDL9)
- Acidovorax sp. (strain JS42): trpA (A1WAT8)
- Acinetobacter baumannii (strain AB0057): trpA (B7I8K2)
- Acinetobacter baumannii (strain AB307-0294): trpA (B7GWQ5)
- Acinetobacter baumannii (strain ACICU): trpA (B2HYJ0)
- Acinetobacter baumannii (strain ATCC 17978 / DSM 105126 / CIP 53.77 / LMG 1025 / NCDC KC755 / 5377): trpA (A3M8N2)
- Acinetobacter baumannii (strain AYE): trpA (B0V529)
- Acinetobacter baumannii (strain SDF): trpA (B0VRF8)
- Acinetobacter baylyi (strain ATCC 33305 / BD413 / ADP1): trpA (Q6FEE6), trpB (Q6FEF1)
- Acinetobacter calcoaceticus: trpB (P16706)
- Actinobacillus pleuropneumoniae serotype 3 (strain JL03): trpA (B0BU73), trpB (B0BU72)
- Actinobacillus pleuropneumoniae serotype 5b (strain L20): trpA (A3MZI8), trpB (A3MZI7)
- Actinobacillus pleuropneumoniae serotype 7 (strain AP76): trpA (B3GX47), trpB (B3GX46)
- Actinobacillus succinogenes (strain ATCC 55618 / DSM 22257 / CCUG 43843 / 130Z): trpA (A6VPE0), trpB (A6VPD9)
- Aeromonas hydrophila subsp. hydrophila (strain ATCC 7966 / DSM 30187 / BCRC 13018 / CCUG 14551 / JCM 1027 / KCTC 2358 / NCIMB 9240 / NCTC 8049): trpA (A0KMD1), trpB (A0KMD0)
- Aeromonas salmonicida (strain A449): trpA (A4SKT0), trpB (A4SKT1)
- Aeropyrum pernix (strain ATCC 700893 / DSM 11879 / JCM 9820 / NBRC 100138 / K1): trpA (Q9Y8T3), trpB1 (Q9Y8T5), trpB2 (Q9Y9H2)
- Afipia carboxidovorans (strain ATCC 49405 / DSM 1227 / KCTC 32145 / OM5) (Oligotropha carboxidovorans): trpA (B6JCP3), trpB (B6JCP2)
- Agrobacterium fabrum (strain C58 / ATCC 33970) (Agrobacterium tumefaciens (strain C58)): trpA (Q8UJA9), trpB (Q8UJB0)
- Albidiferax ferrireducens (strain ATCC BAA-621 / DSM 15236 / T118) (Rhodoferax ferrireducens): trpA (Q21XI7), trpB (Q21XI6)
- Alcanivorax borkumensis (strain ATCC 700651 / DSM 11573 / NCIMB 13689 / SK2): trpA (Q0VPJ0)
- Aliivibrio fischeri (strain ATCC 700601 / ES114) (Vibrio fischeri): trpA (Q5E624), trpB (Q5E623)
- Aliivibrio fischeri (strain MJ11) (Vibrio fischeri): trpA (B5FDB6), trpB (B5FDB7)
- Aliivibrio salmonicida (strain LFI1238) (Vibrio salmonicida (strain LFI1238)): trpA (B6EJA2), trpB (B6EJA3)
- Alkalilimnicola ehrlichii (strain ATCC BAA-1101 / DSM 17681 / MLHE-1): trpA (Q0A9A1)
- Alkaliphilus metalliredigens (strain QYMF): trpA (A6TM77), trpB (A6TM76)
- Alteromonas mediterranea (strain DSM 17117 / CIP 110805 / LMG 28347 / Deep ecotype): trpB (B4S1J4)
- Anoxybacillus flavithermus (strain DSM 21510 / WK1): trpB (B7GHQ9)
- Antithamnion sp. (Red alga): trpA (P31204)
- Aquifex aeolicus (strain VF5): trpA (O67502), trpB1 (O66923), trpB2 (O67409)
- Arabidopsis thaliana (Mouse-ear cress): TSB2 (P25269), TRPA1 (O22765), TSA1 (Q42529), TSB1 (P14671)
- Archaeoglobus fulgidus (strain ATCC 49558 / DSM 4304 / JCM 9628 / NBRC 100126 / VC-16): trpA (O28673), trpB1 (O28672), trpB2 (O29028)
- Aromatoleum aromaticum (strain DSM 19018 / LMG 30748 / EbN1) (Azoarcus sp. (strain EbN1)): trpA (Q5P1I9)
- Azoarcus olearius: trpA (A1K4B0)
- Azobacteroides pseudotrichonymphae genomovar. CFP2: trpA (B6YR34), trpB (B6YQ32)
- Azorhizobium caulinodans (strain ATCC 43989 / DSM 5975 / JCM 20966 / LMG 6465 / NBRC 14845 / NCIMB 13405 / ORS 571): trpA (A8HQ60)
- Azospirillum brasilense: trpA (Q9LAG8)
- Azotobacter vinelandii (strain DJ / ATCC BAA-1303): trpA (C1DH67), trpB (C1DH66)
- Bacillus anthracis: trpA (Q81TL7), trpB (Q81TL8)
- Bacillus anthracis (strain A0248): trpA (C3P3U1), trpB (C3P3U0)
- Bacillus anthracis (strain CDC 684 / NRRL 3495): trpA (C3LAV7), trpB (C3LAV8)
- Bacillus cereus (strain 03BB102): trpA (C1ELF1), trpB (C1ELF0)
- Bacillus cereus (strain AH187): trpA (B7I0F3), trpB (B7I0F2)
- Bacillus cereus (strain AH820): trpA (B7JET1)
- Bacillus cereus (strain ATCC 10987 / NRS 248): trpA (Q73BQ6), trpB (Q73BQ7)
- Bacillus cereus (strain ATCC 14579 / DSM 31 / CCUG 7414 / JCM 2152 / NBRC 15305 / NCIMB 9373 / NCTC 2599 / NRRL B-3711): trpA (Q81GG4), trpB (Q81GG5)
- Bacillus cereus (strain B4264): trpA (B7HH02), trpB (B7HH01)
- Bacillus cereus (strain G9842): trpA (B7IM77), trpB (B7IM76)
- Bacillus cereus (strain Q1): trpB (B9IU38)
- Bacillus cereus (strain ZK / E33L): trpA (Q63EC6), trpB (Q63EC7)
- Bacillus licheniformis (strain ATCC 14580 / DSM 13 / JCM 2505 / CCUG 7422 / NBRC 12200 / NCIMB 9375 / NCTC 10341 / NRRL NRS-1264 / Gibson 46): trpA (Q65I36), trpB (Q65I35)
- Bacillus mycoides (strain KBAB4) (Bacillus weihenstephanensis): trpA (A9VJW3), trpB (A9VJW2)
- Bacillus pumilus (strain SAFR-032): trpA (A8FEJ7), trpB (A8FEJ8)
- Bacillus subtilis (strain 168): trpA (P07601), trpB (P07600)
- Bacillus subtilis subsp. natto: trpA (Q8KZ93)
- Bacillus thuringiensis (strain Al Hakam): trpA (A0RB65), trpB (A0RB64)
- Bacillus thuringiensis subsp. konkukian (strain 97-27): trpA (Q6HLU3), trpB (Q6HLU4)
- Bacillus velezensis (strain DSM 23117 / BGSC 10A6 / LMG 26770 / FZB42) (Bacillus amyloliquefaciens subsp. plantarum): trpA (A7Z615), trpB (A7Z616)
- Bacteroides fragilis (strain ATCC 25285 / DSM 2151 / CCUG 4856 / JCM 11019 / LMG 10263 / NCTC 9343 / Onslow / VPI 2553 / EN-2): trpA (Q5LBZ2), trpB (Q5LBZ8)
- Bacteroides fragilis (strain YCH46): trpA (Q64SX3), trpB (Q64SX9)
- Bacteroides thetaiotaomicron (strain ATCC 29148 / DSM 2079 / JCM 5827 / CCUG 10774 / NCTC 10582 / VPI-5482 / E50): trpA (Q8AAD8), trpB (Q8AAD2)
- Beijerinckia indica subsp. indica (strain ATCC 9039 / DSM 1715 / NCIMB 8712): trpA (B2IF46), trpB (B2IF48)
- Bifidobacterium longum (strain NCC 2705): trpA (Q8G691)
- Blochmanniella floridana: trpA (Q7VQZ9), trpB (Q7VR00)
- Blochmanniella pennsylvanica (strain BPEN): trpB (Q492N6)
- Bordetella bronchiseptica (strain ATCC BAA-588 / NCTC 13252 / RB50) (Alcaligenes bronchisepticus): trpA (Q7WD05), trpB (Q7WD04)
- Bordetella parapertussis (strain 12822 / ATCC BAA-587 / NCTC 13253): trpA (Q7W5G9), trpB (Q7W5G8)
- Bordetella pertussis (strain Tohama I / ATCC BAA-589 / NCTC 13251): trpA (Q7VTF0), trpB (Q7VTF1)
- Bordetella petrii (strain ATCC BAA-461 / DSM 12804 / CCUG 43448 / CIP 107267 / Se-1111R): trpB (A9IIE0)
- Bradyrhizobium diazoefficiens (strain JCM 10833 / BCRC 13528 / IAM 13628 / NBRC 14792 / USDA 110): trpA (Q89WE4), trpB (Q89WE5)
- Bradyrhizobium sp. (strain BTAi1 / ATCC BAA-1182): trpB (A5E8A4)
- Bradyrhizobium sp. (strain ORS 278): trpA (A4YJI5), trpB (A4YJI6)
- Brucella abortus (strain 2308): trpA (Q2YQW7), trpB (Q2YQW5)
- Brucella abortus (strain S19): trpA (B2S9A3), trpB (B2S9A5)
- Brucella abortus biovar 1 (strain 9-941): trpA (Q57AF2), trpB (Q57AF0)
- Brucella anthropi (strain ATCC 49188 / DSM 6882 / CCUG 24695 / JCM 21032 / LMG 3331 / NBRC 15819 / NCTC 12168 / Alc 37) (Ochrobactrum anthropi): trpA (A6WX30), trpB (A6WX28)
- Brucella canis (strain ATCC 23365 / NCTC 10854 / RM-666): trpA (A9M9U0), trpB (A9M9U2)
- Brucella melitensis biotype 1 (strain ATCC 23456 / CCUG 17765 / NCTC 10094 / 16M): trpA (Q8YE59), trpB (Q8YE60)
- Brucella melitensis biotype 2 (strain ATCC 23457): trpA (C0RFZ2), trpB (C0RFZ4)
- Brucella ovis (strain ATCC 25840 / 63/290 / NCTC 10512): trpA (A5VT61)
- Brucella suis (strain ATCC 23445 / NCTC 10510): trpA (B0CJK6), trpB (B0CJK8)
- Brucella suis biovar 1 (strain 1330): trpA (Q8FXY6), trpB (Q8FXY4)
- Buchnera aphidicola subsp. Acyrthosiphon pisum (strain 5A): trpA (B8D970)
- Buchnera aphidicola subsp. Acyrthosiphon pisum (strain APS) (Acyrthosiphon pisum symbiotic bacterium): trpA (P57365), trpB (Q44685)
- Buchnera aphidicola subsp. Acyrthosiphon pisum (strain Tuc7): trpA (B8D7H4)
- Buchnera aphidicola subsp. Baizongia pistaciae (strain Bp): trpA (P59457), trpB (P59458)
- Buchnera aphidicola subsp. Diuraphis noxia: trpA (O68429), trpB (O68428)
- Buchnera aphidicola subsp. Melaphis rhois: trpA (Q9RQ33), trpB (Q44687)
- Buchnera aphidicola subsp. Rhopalosiphum maidis: trpB (Q44686)
- Buchnera aphidicola subsp. Rhopalosiphum padi: trpB (Q44688)
- Buchnera aphidicola subsp. Schizaphis graminum (strain Sg): trpA (P42389), trpB (P42391)
- Buchnera aphidicola subsp. Schlechtendalia chinensis: trpA (Q44604), trpB (Q59169)
- Burkholderia ambifaria (strain MC40-6): trpA (B1Z1P1)
- Burkholderia cenocepacia (strain ATCC BAA-245 / DSM 16553 / LMG 16656 / NCTC 13227 / J2315 / CF5610) (Burkholderia cepacia (strain J2315)): trpA (B4EFK2)
- Burkholderia cenocepacia (strain HI2424): trpA (A0AZ71)
- Burkholderia lata (strain ATCC 17760 / DSM 23089 / LMG 22485 / NCIMB 9086 / R18194 / 383): trpA (Q393Y2)
- Burkholderia mallei (strain ATCC 23344): trpA (Q62AJ6)
- Burkholderia mallei (strain NCTC 10229): trpA (A2S138)
- Burkholderia mallei (strain NCTC 10247): trpA (A3MBU6)
- Burkholderia mallei (strain SAVP1): trpA (A1UZ42)
- Burkholderia multivorans (strain ATCC 17616 / 249): trpA (A9AMA5)
- Burkholderia orbicola (strain AU 1054): trpA (Q1BM66)
- Burkholderia orbicola (strain MC0-3): trpA (B1K366)
- Burkholderia pseudomallei (strain 1106a): trpA (A3P7M8)
- Burkholderia pseudomallei (strain 668): trpA (A3NM66)
- Burkholderia pseudomallei (strain K96243): trpA (Q63JM0)
- Burkholderia thailandensis (strain ATCC 700388 / DSM 13276 / CCUG 48851 / CIP 106301 / E264): trpA (Q2T7G9)
- Caldanaerobacter subterraneus subsp. tengcongensis (strain DSM 15242 / JCM 11007 / NBRC 100824 / MB4) (Thermoanaerobacter tengcongensis): trpA (Q8R9N0), trpB (Q8R9M9)
- Caldicellulosiruptor bescii (strain ATCC BAA-1888 / DSM 6725 / KCTC 15123 / Z-1320) (Anaerocellum thermophilum): trpA (B9MKC6)
- Caldicellulosiruptor saccharolyticus (strain ATCC 43494 / DSM 8903 / Tp8T 6331): trpA (A4XLM3)
- Camptotheca acuminata (Happy tree): TSB (O50046)
- Campylobacter jejuni (strain RM1221): trpA (Q5HWB8), trpB (Q5HWB9)
- Campylobacter jejuni subsp. doylei (strain ATCC BAA-1458 / RM4099 / 269.97): trpA (A7H522), trpB (A7H523)
- Campylobacter jejuni subsp. jejuni serotype O:2 (strain ATCC 700819 / NCTC 11168): trpA (Q9PIF1), trpB (Q9PIF2)
- Campylobacter jejuni subsp. jejuni serotype O:23/36 (strain 81-176): trpA (A1VY70), trpB (A1VY69)
- Campylobacter jejuni subsp. jejuni serotype O:6 (strain 81116 / NCTC 11828): trpA (A8FKD8), trpB (A8FKD7)
- Carboxydothermus hydrogenoformans (strain ATCC BAA-161 / DSM 6008 / Z-2901): trpA (Q3ABS4)
- Caulobacter sp. (strain K31): trpA (B0T694)
- Caulobacter vibrioides (strain ATCC 19089 / CIP 103742 / CB 15) (Caulobacter crescentus): trpA (P12291), trpB (P12290)
- Caulobacter vibrioides (strain NA1000 / CB15N) (Caulobacter crescentus): trpA (B8H661)
- Cereibacter sphaeroides (strain ATCC 17023 / DSM 158 / JCM 6121 / CCUG 31486 / LMG 2827 / NBRC 12203 / NCIMB 8253 / ATH 2.4.1.) (Rhodobacter sphaeroides): trpA (Q9X4E8), trpB (Q9X4E5)
- Cereibacter sphaeroides (strain ATCC 17025 / ATH 2.4.3) (Rhodobacter sphaeroides): trpA (A4WPE1)
- Cereibacter sphaeroides (strain ATCC 17029 / ATH 2.4.9) (Rhodobacter sphaeroides): trpA (A3PMM5)
- Cereibacter sphaeroides (strain KD131 / KCTC 12085) (Rhodobacter sphaeroides): trpA (B9KMG7)
- Chelativorans sp. (strain BNC1): trpB (Q11KK9)
- Chlamydia caviae (strain ATCC VR-813 / DSM 19441 / 03DC25 / GPIC) (Chlamydophila caviae): trpA (Q822W2), trpB1 (Q822W9), trpB2 (Q822W3)
- Chlamydia felis (strain Fe/C-56) (Chlamydophila felis): trpA (Q254T1)
- Chlamydia trachomatis serovar D (strain ATCC VR-885 / DSM 19411 / UW-3/Cx): trpA (O84173), trpB (O84172)
- Chlorobaculum parvum (strain DSM 263 / NCIMB 8327) (Chlorobium vibrioforme subsp. thiosulfatophilum): trpA (B3QPB1)
- Chlorobaculum tepidum (strain ATCC 49652 / DSM 12025 / NBRC 103806 / TLS) (Chlorobium tepidum): trpA (Q8KEZ7), trpB-1 (Q8KF11)
- Chlorobium chlorochromatii (strain CaD3): trpA (Q3AR00)
- Chlorobium limicola (strain DSM 245 / NBRC 103803 / 6330): trpA (B3EGF7)
- Chlorobium luteolum (strain DSM 273 / BCRC 81028 / 2530) (Pelodictyon luteolum): trpA (Q3B5F2)
- Chlorobium phaeobacteroides (strain BS1): trpA (B3ENW0)
- Chlorobium phaeobacteroides (strain DSM 266 / SMG 266 / 2430): trpA (A1BHS2)
- Chlorobium phaeovibrioides (strain DSM 265 / 1930) (Prosthecochloris vibrioformis (strain DSM 265)): trpA (A4SDQ2)
- Chloroflexus aggregans (strain MD-66 / DSM 9485): trpA (B8G5G4)
- Chloroflexus aurantiacus (strain ATCC 29364 / DSM 637 / Y-400-fl): trpA (B9LKB2)
- Chloroflexus aurantiacus (strain ATCC 29366 / DSM 635 / J-10-fl): trpA (A9WFI5)
- Christiangramia forsetii (strain DSM 17595 / CGMCC 1.15422 / KT0803) (Gramella forsetii): trpA (A0M4T5)
- Chromobacterium violaceum (strain ATCC 12472 / DSM 30191 / JCM 1249 / CCUG 213 / NBRC 12614 / NCIMB 9131 / NCTC 9757 / MK): trpA (Q7NUD9), trpB (Q7NUD8)
- Chromohalobacter israelensis (strain ATCC BAA-138 / DSM 3043 / CIP 106854 / NCIMB 13768 / 1H11) (Chromohalobacter salexigens): trpA (Q1QY41)
- Citrifermentans bemidjiense (strain ATCC BAA-1014 / DSM 16622 / JCM 12645 / Bem) (Geobacter bemidjiensis): trpA (B5EAK6)
- Citrobacter koseri (strain ATCC BAA-895 / CDC 4225-83 / SGSC4696): trpA (A8AG60), trpB (A8AG61)
- Clavibacter michiganensis subsp. michiganensis (strain NCPPB 382): trpB (A5CRV6)
- Clavibacter sepedonicus (Clavibacter michiganensis subsp. sepedonicus): trpB (B0REU1)
- Clostridium acetobutylicum (strain ATCC 824 / DSM 792 / JCM 1419 / IAM 19013 / LMG 5710 / NBRC 13948 / NRRL B-527 / VKM B-1787 / 2291 / W): trpA (Q97EF6), trpB (Q97EF5)
- Clostridium beijerinckii (strain ATCC 51743 / NCIMB 8052) (Clostridium acetobutylicum): trpA (A6LU97), trpB (A6LU96)
- Clostridium botulinum (strain Alaska E43 / Type E3): trpB (B2V2T4)
- Clostridium botulinum (strain Eklund 17B / Type B): trpB (B2TM49)
- Clostridium kluyveri (strain ATCC 8527 / DSM 555 / NBRC 12016 / NCIMB 10680 / K1): trpA (A5N7P1), trpB (A5N7P0)
- Clostridium kluyveri (strain NBRC 12016): trpA (B9E152), trpB (B9E151)
- Clostridium novyi (strain NT): trpB (A0PYH3)
- Coprinopsis cinerea (Inky cap fungus) (Hormographiella aspergillata): TRP-1 (P16578)
- Coprinopsis cinerea (strain Okayama-7 / 130 / ATCC MYA-4618 / FGSC 9003) (Inky cap fungus) (Hormographiella aspergillata): TRP-1 (A8NEP3)
- Corynebacterium aurimucosum (strain ATCC 700975 / DSM 44827 / CIP 107346 / CN-1) (Corynebacterium nigricans): trpA (C3PKY7)
- Corynebacterium diphtheriae (strain ATCC 700971 / NCTC 13129 / Biotype gravis): trpA (Q6NEB5)
- Corynebacterium efficiens (strain DSM 44549 / YS-314 / AJ 12310 / JCM 11189 / NBRC 100395): trpA (Q8FLJ5), trpB1 (Q8FLJ6), trpB2 (Q8FT12)
- Corynebacterium glutamicum (strain ATCC 13032 / DSM 20300 / JCM 1318 / BCRC 11384 / CCUG 27702 / LMG 3730 / NBRC 12168 / NCIMB 10025 / NRRL B-2784 / 534): trpA (P06562), trpB (P06561)
- Corynebacterium glutamicum (strain R): trpA (A4QI77), trpB (A4QI76)
- Corynebacterium urealyticum (strain ATCC 43042 / DSM 7109): trpA (B1VH82)
- Coxiella burnetii (strain CbuK_Q154) (Coxiella burnetii (strain Q154)): trpA (B6J7I2)
- Coxiella burnetii (strain Dugway 5J108-111): trpA (A9KE95)
- Coxiella burnetii (strain RSA 331 / Henzerling II): trpA (A9NDN6)
- Coxiella burnetii (strain RSA 493 / Nine Mile phase I): trpA (Q83CG2)
- Crocosphaera subtropica (strain ATCC 51142 / BH68) (Cyanothece sp. (strain ATCC 51142)): trpA (B1WNQ1)
- Cronobacter sakazakii (strain ATCC BAA-894) (Enterobacter sakazakii): trpA (A7MMG7), trpB (A7MMG1)
- Cupriavidus metallidurans (strain ATCC 43123 / DSM 2839 / NBRC 102507 / CH34) (Ralstonia metallidurans): trpA (Q1LKI4)
- Cupriavidus pinatubonensis (strain JMP 134 / LMG 1197) (Cupriavidus necator (strain JMP 134)): trpA (Q46YW7)
- Cupriavidus taiwanensis (strain DSM 17343 / BCRC 17206 / CCUG 44338 / CIP 107171 / LMG 19424 / R1) (Ralstonia taiwanensis (strain LMG 19424)): trpA (B3R113)
- Cyanidioschyzon merolae (strain NIES-3377 / 10D) (Unicellular red alga): trpA (O22018)
- Cyanidium caldarium (Red alga): trpA (Q9TLW8), trpA (P34793)
- Cyanothece sp. (strain PCC 7425 / ATCC 29141): trpA (B8HPH2)
- Dechloromonas aromatica (strain RCB): trpA (Q47HQ4), trpB (Q47HQ5)
- Dehalococcoides mccartyi (strain ATCC BAA-2100 / JCM 16839 / KCTC 5957 / BAV1): trpA (A5FPL3)
- Dehalococcoides mccartyi (strain ATCC BAA-2266 / KCTC 15142 / 195) (Dehalococcoides ethenogenes (strain 195)): trpA (Q3Z6G1)
- Dehalococcoides mccartyi (strain CBDB1): trpA (Q3ZZ10)
- Deinococcus radiodurans (strain ATCC 13939 / DSM 20539 / JCM 16871 / CCUG 27074 / LMG 4051 / NBRC 15346 / NCIMB 9279 / VKM B-1422 / R1): trpA (Q9RVT0), trpB (Q9RVT1)
- Delftia acidovorans (strain DSM 14801 / SPH-1): trpA (A9BNH8)
- Desulfatibacillum aliphaticivorans: trpA (B8FA37)
- Desulforapulum autotrophicum (strain ATCC 43914 / DSM 3382 / VKM B-1955 / HRM2) (Desulfobacterium autotrophicum): trpA (C0QMA1)
- Desulfosudis oleivorans (strain DSM 6200 / JCM 39069 / Hxd3) (Desulfococcus oleovorans): trpA (A8ZZW7)
- Desulfotalea psychrophila (strain LSv54 / DSM 12343): trpA (Q6AMR6)
- Desulfovibrio desulfuricans (strain ATCC 27774 / DSM 6949 / MB): trpA (B8J160)
- Desulfurococcus amylolyticus (strain DSM 18924 / JCM 16383 / VKM B-2413 / 1221n) (Desulfurococcus kamchatkensis): trpB (B8D4P0)
- Dictyoglomus thermophilum (strain ATCC 35947 / DSM 3960 / H-6-12): trpA (B5YD09)
- Dictyoglomus turgidum (strain DSM 6724 / Z-1310): trpA (B8DZP8)
- Dinoroseobacter shibae (strain DSM 16493 / NCIMB 14021 / DFL 12): trpB (A8LSF9)
- Ectopseudomonas mendocina (strain ymp) (Pseudomonas mendocina): trpA (A4XNC8)
- Edwardsiella ictaluri (strain 93-146): trpA (C5BDB6), trpB (C5BDB7)
- Elusimicrobium minutum (strain Pei191): trpB (B2KCI5)
- Enterobacter sp. (strain 638): trpA (A4WB03), trpB (A4WB02)
- Erwinia tasmaniensis (strain DSM 17950 / CFBP 7177 / CIP 109463 / NCPPB 4357 / Et1/99): trpA (B2VKT1), trpB (B2VKT2)
- Erythrobacter litoralis (strain HTCC2594): trpA (Q2N9N0)
- Escherichia coli (strain 55989 / EAEC): trpA (B7L492), trpB (B7L493)
- Escherichia coli (strain ATCC 8739 / DSM 1576 / NBRC 3972 / NCIMB 8545 / WDCM 00012 / Crooks): trpA (B1ITJ5), trpB (B1ITJ4)
- Escherichia coli (strain K12 / DH10B): trpA (B1XBK9), trpB (B1XBL0)
- Escherichia coli (strain K12 / MC4100 / BW2952): trpA (C4ZTV3)
- Escherichia coli (strain K12): trpA (P0A877), trpB (P0A879)
- Escherichia coli (strain SE11): trpA (B6I9X4), trpB (B6I9X5)
- Escherichia coli (strain SMS-3-5 / SECEC): trpA (B1LH32), trpB (B1LH31)
- Escherichia coli (strain UTI89 / UPEC): trpA (Q1RCA7), trpB (Q1RCA6)
- Escherichia coli O127:H6 (strain E2348/69 / EPEC): trpA (B7UR66), trpB (B7UR67)
- Escherichia coli O139:H28 (strain E24377A / ETEC): trpA (A7ZL78), trpB (A7ZL79)
- Escherichia coli O157:H7: trpA (Q8X7B5), trpB (Q8X7B6)
- Escherichia coli O157:H7 (strain EC4115 / EHEC): trpA (B5YZP0), trpB (B5YZP1)
- Escherichia coli O17:K52:H18 (strain UMN026 / ExPEC): trpA (B7N473), trpB (B7N474)
- Escherichia coli O1:K1 / APEC: trpA (A1AAN0), trpB (A1AAN1)
- Escherichia coli O45:K1 (strain S88 / ExPEC): trpA (B7ML76), trpB (B7ML77)
- Escherichia coli O6:H1 (strain CFT073 / ATCC 700928 / UPEC): trpA (Q8FHW0), trpB (Q8FHV9)
- Escherichia coli O6:K15:H31 (strain 536 / UPEC): trpA (Q0TIB0), trpB (Q0TIA9)
- Escherichia coli O7:K1 (strain IAI39 / ExPEC): trpA (B7NVN0), trpB (B7NVN1)
- Escherichia coli O8 (strain IAI1): trpA (B7LY16), trpB (B7LY17)
- Escherichia coli O81 (strain ED1a): trpA (B7MU99), trpB (B7MUA0)
- Escherichia coli O9:H4 (strain HS): trpA (A7ZZJ6), trpB (A7ZZJ7)
- Escherichia fergusonii (strain ATCC 35469 / DSM 13698 / CCUG 18766 / IAM 14443 / JCM 21226 / LMG 7866 / NBRC 102419 / NCTC 12128 / CDC 0568-73): trpA (B7LS20), trpB (B7LS19)
- Exiguobacterium artemiae (strain DSM 17290 / CCUG 55495 / CIP 109462 / JCM 13490 / 255-15) (Exiguobacterium sibiricum): trpB (B1YLS4)
- Fervidobacterium nodosum (strain ATCC 35602 / DSM 5306 / Rt17-B1): trpB (A7HMG8)
- Flavobacterium johnsoniae (strain ATCC 17061 / DSM 2064 / JCM 8514 / BCRC 14874 / CCUG 350202 / NBRC 14942 / NCIMB 11054 / UW101) (Cytophaga johnsonae): trpA (A5FA76)
- Flavobacterium psychrophilum (strain ATCC 49511 / DSM 21280 / CIP 103535 / JIP02/86): trpA (A6GWZ0)
- Francisella philomiragia subsp. philomiragia (strain ATCC 25017 / CCUG 19701 / FSC 153 / O#319-036): trpB (B0TWI3)
- Francisella tularensis subsp. holarctica (strain FTNF002-00 / FTA): trpA (A7N9D1), trpB (A7N9D2)
- Francisella tularensis subsp. holarctica (strain LVS): trpA (Q2A5V4), trpB (Q2A5V3)
- Francisella tularensis subsp. holarctica (strain OSU18): trpA (Q0BP46), trpB (Q0BP45)
- Francisella tularensis subsp. mediasiatica (strain FSC147): trpA (B2SEK8), trpB (B2SEK7)
- Francisella tularensis subsp. novicida (strain ATCC 15482 / CCUG 33449 / U112): trpB (A0Q8M6)
- Francisella tularensis subsp. tularensis (strain FSC 198): trpA (Q14FN3), trpB (Q14FN2)
- Francisella tularensis subsp. tularensis (strain SCHU S4 / Schu 4): trpA (Q5NE80), trpB (Q5NE79)
- Francisella tularensis subsp. tularensis (strain WY96-3418): trpA (A4IVS5), trpB (A4IVS4)
- Fusobacterium nucleatum subsp. nucleatum (strain ATCC 25586 / DSM 15643 / BCRC 10681 / CIP 101130 / JCM 8532 / KCTC 2640 / LMG 13131 / VPI 4355): trpB (Q8RGH8)
- Geobacillus kaustophilus (strain HTA426): trpA (Q5KXV2)
- Geobacillus sp. (strain WCH70): trpA (C5D3D3)
- Geobacillus stearothermophilus (Bacillus stearothermophilus): trpA (P19867), trpB (P19868)
- Geobacillus thermodenitrificans (strain NG80-2): trpA (A4IQ81), trpB (A4IQ82)
- Geobacter metallireducens (strain ATCC 53774 / DSM 7210 / GS-15): trpA (Q39SS2)
- Geobacter sp. (strain M21): trpA (C6E1P3)
- Geobacter sulfurreducens (strain ATCC 51573 / DSM 12127 / PCA): trpA (Q74AI3)
- Geotalea daltonii (strain DSM 22248 / JCM 15807 / FRC-32) (Geobacter daltonii): trpA (B9M7D5)
- Geotalea uraniireducens (strain Rf4) (Geobacter uraniireducens): trpA (A5G6M1)
- Gillisella ampelina (strain ATCC BAA-846 / DSM 112012 / S4) (Agrobacterium vitis): trpA (B9JXV7), trpB (B9JXV6)
- Gloeobacter violaceus (strain ATCC 29082 / PCC 7421): trpA (Q7NHC5), trpB (Q7NGX9)
- Gluconacetobacter diazotrophicus (strain ATCC 49037 / DSM 5601 / CCUG 37298 / CIP 103539 / LMG 7603 / PAl5): trpA (A9HE84)
- Gluconobacter oxydans (strain 621H) (Gluconobacter suboxydans): trpA (Q5FRN3)
- Gracilaria tenuistipitata var. liui (Red alga): trpA (Q6B8L2)
- Granulibacter bethesdensis (strain ATCC BAA-1260 / CGDNIH1): trpA (Q0BQJ0)
- Haemophilus influenzae (strain 86-028NP): trpA (Q4QKF6), trpB (Q4QKF5)
- Haemophilus influenzae (strain ATCC 51907 / DSM 11121 / KW20 / Rd): trpA (P43759), trpB (P43760)
- Haemophilus influenzae (strain PittEE): trpA (A5UC41), trpB (A5UC40)
- Haemophilus influenzae (strain PittGG): trpA (A5UEU6), trpB (A5UEU5)
- Halalkalibacterium halodurans (strain ATCC BAA-125 / DSM 18197 / FERM 7344 / JCM 9153 / C-125) (Bacillus halodurans): trpA (Q9KCA9), trpB (Q9KCB0)
- Haloarcula marismortui (strain ATCC 43049 / DSM 3752 / JCM 8966 / VKM B-1809) (Halobacterium marismortui): trpA (Q5V140)
- Halobacterium salinarum (strain ATCC 29341 / DSM 671 / R1): trpA (B0R333), trpB (B0R332)
- Halobacterium salinarum (strain ATCC 700922 / JCM 11081 / NRC-1) (Halobacterium halobium): trpA (Q9HSB9), trpB (Q9HSC0)
- Haloferax volcanii (strain ATCC 29605 / DSM 3757 / JCM 8879 / NBRC 14742 / NCIMB 2012 / VKM B-1768 / DS2) (Halobacterium volcanii): trpA (P18284), trpB (P18285)
- Halorhodospira halophila (strain DSM 244 / SL1) (Ectothiorhodospira halophila (strain DSM 244 / SL1)): trpA (A1WY05)
- Helicobacter hepaticus (strain ATCC 51449 / 3B1): trpA (Q7VGA8), trpB (Q7VGA7)
- Helicobacter pylori (strain ATCC 700392 / 26695) (Campylobacter pylori): trpA (P56141), trpB (P56142)
- Helicobacter pylori (strain DSM 105292 / G27): trpA (B5Z8S2)
- Helicobacter pylori (strain HPAG1): trpA (Q1CRX0)
- Helicobacter pylori (strain J99 / ATCC 700824) (Campylobacter pylori J99): trpA (Q9ZJV0), trpB (Q9ZJU9)
- Helicobacter pylori (strain P12): trpA (B6JNB7)
- Helicobacter pylori (strain Shi470): trpA (B2UV41)
- Herminiimonas arsenicoxydans: trpA (A4G4G3)
- Herpetosiphon aurantiacus (strain ATCC 23779 / DSM 785 / 114-95): trpA (A9B6M7)
- Histophilus somni (strain 2336) (Haemophilus somnus): trpA (B0UU33), trpB (B0UU34)
- Hydrogenovibrio crunogenus (strain DSM 25203 / XCL-2) (Thiomicrospira crunogena): trpA (Q31HH3)
- Idiomarina loihiensis (strain ATCC BAA-735 / DSM 15497 / L2-TR): trpA (Q5QX79)
- Jannaschia sp. (strain CCS1): trpA (Q28LB1), trpB (Q28LA6)
- Janthinobacterium sp. (strain Marseille) (Minibacterium massiliensis): trpA (A6T006)
- Karelsulcia muelleri (strain GWSS) (Sulcia muelleri): trpA (A8Z5Y2)
- Klebsiella aerogenes (Enterobacter aerogenes): trpA (P00930), trpB (P14552)
- Klebsiella pneumoniae subsp. pneumoniae (strain ATCC 700721 / MGH 78578): trpA (A6T7W5), trpB (A6T7W6)
- Klebsiella variicola (strain 342) (Klebsiella pneumoniae): trpA (B5XT03), trpB (B5XT02)
- Koribacter versatilis (strain Ellin345): trpB (Q1ISI9)
- Lachnospira eligens (strain ATCC 27750 / DSM 3376 / VPI C15-48 / C15-B4) (Eubacterium eligens): trpA (C4Z135)
- Lacticaseibacillus casei (Lactobacillus casei): trpA (P17166), trpB (P17167)
- Lacticaseibacillus casei (strain BL23) (Lactobacillus casei): trpB (B3W6W6)
- Lacticaseibacillus paracasei (strain ATCC 334 / BCRC 17002 / CCUG 31169 / CIP 107868 / KCTC 3260 / NRRL B-441) (Lactobacillus paracasei): trpB (Q03CY3)
- Lactiplantibacillus plantarum (strain ATCC BAA-793 / NCIMB 8826 / WCFS1) (Lactobacillus plantarum): trpA (Q88WH9), trpB (Q88WI0)
- Lactococcus lactis subsp. cremoris (strain MG1363): trpA (A2RK25), trpB (A2RK24)
- Lactococcus lactis subsp. cremoris (strain SK11): trpA (Q02YB8), trpB (Q02YB7)
- Lactococcus lactis subsp. lactis (strain IL1403) (Streptococcus lactis): trpA (Q01997), trpB (Q01998)
- Laribacter hongkongensis (strain HLHK9): trpA (C1D702)
- Legionella pneumophila (strain Corby): trpA (A5IBF8), trpB (A5IBF7)
- Legionella pneumophila (strain Lens): trpA (Q5WX31), trpB (Q5WX32)
- Legionella pneumophila (strain Paris): trpA (Q5X5Q1), trpB (Q5X5Q2)
- Legionella pneumophila subsp. pneumophila (strain Philadelphia 1 / ATCC 33152 / DSM 7513): trpA (Q5ZVY3), trpB (Q5ZVY4)
- Leifsonia xyli subsp. xyli (strain CTCB07): trpA (Q6AF66), trpB (Q6AF67)
- Leptospira biflexa serovar Patoc (strain Patoc 1 / ATCC 23582 / Paris): trpA (Q5MI53), trpB (B0SM57)
- Leptospira biflexa serovar Patoc (strain Patoc 1 / Ames): trpA (B0SDM7), trpB (B0SDM8)
- Leptospira borgpetersenii serovar Hardjo-bovis (strain JB197): trpA (Q04U62), trpB (Q04U63)
- Leptospira borgpetersenii serovar Hardjo-bovis (strain L550): trpA (Q053M5), trpB (Q053M6)
- Leptospira interrogans serogroup Icterohaemorrhagiae serovar Lai (strain 56601): trpA (Q8F150), trpB (Q8F149)
- Leptospira interrogans serogroup Icterohaemorrhagiae serovar copenhageni (strain Fiocruz L1-130): trpA (Q72U04), trpB (Q72U05)
- Leptothrix cholodnii (strain ATCC 51168 / LMG 8142 / SP-6) (Leptothrix discophora (strain SP-6)): trpA (B1XY49), trpB (B1XY48)
- Listeria innocua serovar 6a (strain ATCC BAA-680 / CLIP 11262): trpA (Q92B82), trpB (Q92B81)
- Listeria monocytogenes serotype 4a (strain HCC23): trpA (B8DHB5), trpB (B8DHB4)
- Listeria monocytogenes serotype 4b (strain CLIP80459): trpA (C1KVS4), trpB (C1KVS5)
- Listeria monocytogenes serotype 4b (strain F2365): trpA (Q71Z41), trpB (Q71Z40)
- Listeria monocytogenes serovar 1/2a (strain ATCC BAA-679 / EGD-e): trpA (Q8Y6Q7), trpB (Q8Y6Q6)
- Listeria welshimeri serovar 6b (strain ATCC 35897 / DSM 20650 / CCUG 15529 / CIP 8149 / NCTC 11857 / SLCC 5334 / V8): trpA (A0AJ79), trpB (A0AJ80)
- Mannheimia succiniciproducens (strain KCTC 0769BP / MBEL55E): trpA (Q65TE9), trpB (Q65TF0)
- Maridesulfovibrio salexigens (strain ATCC 14822 / DSM 2638 / NCIMB 8403 / VKM B-1763) (Desulfovibrio salexigens): trpA (C6C1D1)
- Marinobacter nauticus (strain ATCC 700491 / DSM 11845 / VT8) (Marinobacter aquaeolei): trpA (A1U0X2)
